botulinum toxin type E
organism not stated, Comparative Toxicogenomics Database, MeSH C096326

Botulinum toxin type E results in increased cleavage of protein:
- SNAP25 (PMID 26615023)
